MNXR175819: arsenate reductase (thioredoxin)

Reaction: arsenate + Red-Thioredoxin = Ox-Thioredoxin + arsenite
Not balanced or not checked.
Compounds:
- arsenate (MNXM1137656; chebi:48597), HAsO4, charge -2, SMILES [H]O[As](=O)([O-])[O-]
- Red-Thioredoxin (MNXM741336; seedM:cpd28060), C10H14N4O4S2*4, charge 0, SMILES [*][NH2+]C(C[S-])C(=O)NC([*])C(=O)NC([*])C(=O)NC(CS)C([*])=O
- Ox-Thioredoxin (MNXM729080; seedM:cpd27735), C10H13N4O4S2*4, charge 1, SMILES [*][NH2+]C1CSSCC(C([*])=O)NC(=O)C([*])NC(=O)C([*])NC1=O
- arsenite (MNXM739272; chebi:29242), H2AsO3, charge -1, SMILES [H]O[As]([O-])O[H]

The same reaction in each source database:
- ModelSEED rxn21091 (arsenate reductase (thioredoxin); RXN-10737.c; arsenate reductase (thioredoxin) activity): Arsenate + Red-Thioredoxin = Arsenite + Ox-Thioredoxin
